Pathway figure: Altered metabolic pathways in OSCC and their therapeutic targeting
Paper: Exploring Metabolic and Immunological Biomarkers for Oral Squamous Cell Carcinoma: Potential Targets for Precision Therapy. Rahul Rajneesh, et al. Biology (Basel). 2025 Sep;14(9). PMC12467829, F2
Candidate Homo sapiens genes, from OCR of the figure and alias matching: G6PD, FASN, GLS2

Caption: Overview of altered metabolic pathways in OSCC and their therapeutic targeting. The figure illustrates key metabolic processes supporting OSCC cell growth and survival, including glycolysis, PPP, the TCA cycle, and de novo lipogenesis. Glucose uptake via GLUT1 fuels glycolysis, with HK-II catalyzing the first step; inhibition by 2-deoxyglucose disrupts this pathway. The PPP, regulated by G6PD, generates ribose-5-phosphate for nucleotide biosynthesis and is targeted by polydatin. The PI3K/AKT/mTOR/SREBP1 signaling axis promotes de novo lipogenesis through upregulation of ACC and FASN, FASN can be inhibited by an agent such as orlistat, thereby reducing fatty acid synthesis, proliferation, and metastasis. Glutamine metabolism, mediated by ASCT2 and glutaminases (GLS1/GLS2), feeds into the TCA cycle to support energy production and biosynthesis. Pharmacological inhibition at these metabolic nodes is highlighted as a strategy to suppress tumor growth and metastatic progression in OSCC. [Abbreviations: HK-II, hexokinase; 2-DG, 2-deoxyglucose; GLUTs, glucose transporters; G6PD, glucose-6-phosphate dehydrogenase; PPP, pentose phosphate pathway; 3PG, 3-phosphoglycerate; GA3P, glyceraldehyde-3-phosphate; DHAP, dihydroxyacetone phosphate; aKG, alpha ketoglutarate; TCA, tricarboxylic acid cycle; α-KGDH, alpha-ketoglutarate dehydrogenase; ACC, acetyl-CoA carboxylase; FASN, fatty acid synthase; GLS1, glutaminase 1 and GLS2, glutaminase 2]
